MNXR197150: reaction in the MetaNetX namespace

Reaction: 2-hydroxyphenazine-1-carboxylate + NAD(P) + H2O = NAD(P)H + O2 + phenazine-1-carboxylate
Not balanced or not checked.
Compounds:
- 2-hydroxyphenazine-1-carboxylate (MNXM1372620; metacycM:CPD-9547), C13H7N2O3, charge -1, SMILES O=C([O-])C1=C2NC3=C(C=CC=C3)N=C2C=CC1=O
- NAD(P) (MNXM137; metacycM:NAD-P-OR-NOP), C21H25N7O14P2*, charge -1, SMILES [*]O[C@@H]1[C@H](O)[C@@H](COP(=O)([O-])OP(=O)([O-])OC[C@H]2O[C@@H]([N+]3=CC=CC(C(N)=O)=C3)[C@H](O)[C@@H]2O)O[C@H]1N1C=NC2=C(N)N=CN=C21
- H2O (WATER; mnx:WATER), H2O, charge 0, SMILES [H]O[H]
- NAD(P)H (MNXM162231; metacycM:NADH-P-OR-NOP), C21H26N7O14P2*, charge -2, SMILES [*]O[C@@H]1[C@H](O)[C@@H](COP(=O)([O-])OP(=O)([O-])OC[C@H]2O[C@@H](N3C=CCC(C(N)=O)=C3)[C@H](O)[C@@H]2O)O[C@H]1N1C=NC2=C1N=CN=C2N
- O2 (MNXM735438; chebi:15379), O2, charge 0, SMILES O=O
- phenazine-1-carboxylate (MNXM9013; chebi:62248), C13H7N2O2, charge -1, SMILES O=C([O-])C1=C2N=C3C=CC=CC3=NC2=CC=C1

The same reaction in each source database:
- MetaCyc RXN-9065: phenazine-1-carboxylate + dioxygen + NAD(P)H + H+ => 2-hydroxyphenazine-1-carboxylate + H2O + NAD(P)+
